Pathway figure: Wnt-NLK pathway inhibits the activity of Myb family of proteins by two different mechanisms
Paper: The Wnt–NLK Signaling Pathway Inhibits A-Myb Activity by Inhibiting the Association with Coactivator CBP and Methylating Histone H3. Toshihiro Kurahashi, et al. Mol Biol Cell. 2005 Oct;16(10):4705-4713. PMC1237076, Figure 7
Text mining of the figure suggests these Homo sapiens genes: WNT1, TAB1, HIPK2, NLK

Caption: The Wnt-NLK pathway inhibits the activity of Myb family of proteins by two different mechanisms. The Wnt-NLK pathway inhibits A-Myb activity by blocking the interaction between A-Myb and CBP and inducing the methylation of histone H3-K9. In contrast, the Wnt-NLK pathway inhibits c-Myb activity by inducing proteasome-dependent c-Myb degradation.
